EC 1.14.14.40, phenylalanine N-monooxygenase (SABIO-RK enzyme)
Other names: L-phenylalanine,NADPH:oxygen oxidoreductase (N-hydroxylating); phenylalanine N-hydroxylase; CYP79A2
Class: Oxidoreductases > Acting on paired donors with incorporation of molecular oxygen > With reduced flavin or flavoprotein as one donor, and incorporation of one atom of oxygen

Reactions measured:
- 2 H+ + L-Phenylalanine + 2 NADPH + 2 O2 <-> 3 H2O + 2 NADP+ + CO2 + (E)-Phenylacetaldoxime